Reaction: Biotinyl-[protein] + CO2 = Carboxybiotinyl-[protein] + H(+)
Mass and charge balanced.
Compounds:
- Biotinyl-[protein] (MNXM10823; chebi:81472), C17H27N5O4S*2, charge 0, SMILES [*]NC(=O)[C@H](CCCCNC(=O)CCCC[C@@H]1SC[C@@H]2NC(=O)N[C@@H]21)NC([*])=O
- CO2 (MNXM13; chebi:16526), CO2, charge 0, SMILES O=C=O
- Carboxybiotinyl-[protein] (MNXM10886; chebi:81473), C18H26N5O6S*2, charge -1, SMILES [*]NC(=O)[C@H](CCCCNC(=O)CCCC[C@@H]1SC[C@H]2[C@@H]1NC(=O)N2C(=O)[O-])NC([*])=O
- H(+) (MNXM1; mnx:PROTON), H, charge 1, SMILES [H+]

The same reaction in each source database:
- KEGG: Carboxybiotinyl-[protein] + H+ <=> Biotinyl-[protein] + CO2
- ModelSEED: H+ + Carboxybiotinyl-[protein] = CO2 + Biotinyl-[protein]

Names: carboxybiotinyl-[protein] carboxy-lyase; R09509; carboxybiotin decarboxylase
EC numbers: 4.3.99.2 (Transferred entry: 7.2.4.1); 7.2.4.1 (carboxybiotin decarboxylase)
Source identifiers: KEGG R09509, ModelSEED rxn16351
MetaNetX MNXR112929
